MNXR192526: (2S)-3-(4-hydroxyphenyl)-2-isocyanopropanoate,2-oxoglutarate:oxygen oxidoreductase (decarboxylating)

Reaction: (2S)-3-(4-hydroxyphenyl)-2-isocyanopropanoate (MNXM1108579) + 2-oxoglutarate (MNXM1368744) + H(+) (MNXM1) + O2 (MNXM735438) = 4-[(E)-2-isocyanoethenyl]phenol (MNXM1108585) + 2 CO2 (MNXM13) + succinate (MNXM25) + H2O (WATER)
Mass and charge balanced.
EC numbers: 1.14.20.10 (tyrosine isonitrile desaturase/decarboxylase)

The same reaction in each source database:
- KEGG R12076 ((2S)-3-(4-hydroxyphenyl)-2-isocyanopropanoate,2-oxoglutarate:oxygen oxidoreductase (decarboxylating)): (2S)-3-(4-Hydroxyphenyl)-2-isocyanopropanoate + 2-Oxoglutarate + Oxygen <=> 4-[(E)-2-Isocyanoethenyl]phenol + Succinate + 2 CO2 + H2O
- MetaCyc RXN-19266: (2S)-3-(4-hydroxyphenyl)-2-isocyanopropanoate + 2-oxoglutarate + dioxygen + H+ => 4-[(E)-2-isocyanoethenyl]phenol + succinate + 2 CO2 + H2O
- Rhea 56692: (2S)-3-(4-hydroxyphenyl)-2-isocyanopropanoate + 2-oxoglutarate + O2 + H(+) = 4-[(E)-2-isocyanoethenyl]phenol + succinate + 2 CO2 + H2O
